Ortholog: MFS transporter, ACS family, inner membrane transport protein
KEGG ortholog K26580
Symbol: rhmT

[Functional classification]
KEGG Orthology (KO) > Brite Hierarchies > Protein families: signaling and cellular processes > Transporters
Transporters > Major facilitator superfamily (MFS) > Organic acid transporters > Anion:cation symporter (ACS) family

[Genes in model organisms]
Escherichia coli K-12 MG1655: yfaV
Pseudomonas aeruginosa PAO1: PA2214

[Cross-references]
COG: COG2271
TC: 2.A.1.14.35

[References]
Rakus JF et al. Evolution of enzymatic activities in the enolase superfamily: L-rhamnonate dehydratase. Biochemistry 47:9944-54 (2008) PMID:18754693
